2,4-dinitrotoluene degradation in Streptomyces coelicolor A3(2)
Subsystem of Sco-GEM, a genome-scale metabolic model of Streptomyces coelicolor A3(2). It holds 2 reactions and 1 gene.
The model file names no subsystems; reactions are grouped by the subsystem or pathway that their identifiers have in BiGG, VMH, KEGG or MetaCyc, so a group may be only a fragment of its pathway.

reaction | equation | compartment | EC | gene rule | PMID
2,4-dihydroxy-5-methyl-6-oxohexa-2,4-dienoate isomerase | 2,4-dihydroxy-5-methyl-6-oxohexa-2,4-dienoate -> 4-hydroxy-2-keto-5-methyl-6-oxo-3-hexenoate + H+ | cytoplasm | - | G_SCO5546 | -
4-hydroxy-2-keto-5-methyl-6-oxo-3-hexenoate hydrolase | 4-hydroxy-2-keto-5-methyl-6-oxo-3-hexenoate + H2O -> CPD-12179 + Pyruvate | cytoplasm | - | G_SCO5546 | -